Reaction: H2O + DArg-Arg-Pro-Hyp-Gly-Thi-Ser-DPhe-Thi-Arg <-> Ser-DPhe-Thi-Arg + DArg-Arg-Pro-Hyp-Gly-Thi (SABIO-RK)
MetaNetX Reaction: MNXR172349

Mus musculus: meprin A (EC 3.4.24.18).
  H2O + DArg-Arg-Pro-Hyp-Gly-Thi-Ser-DPhe-Thi-Arg => Ser-DPhe-Thi-Arg + DArg-Arg-Pro-Hyp-Gly-Thi; rate law Michaelis-Menten; pH 8.7; kcat 0.2 s^-1, concentration(unknown compound) 1.6e-08 M, Km(DArg-Arg-Pro-Hyp-Gly-Thi-Ser-DPhe-Thi-Arg) 0.000422 M, kcat/Km(DArg-Arg-Pro-Hyp-Gly-Thi-Ser-DPhe-Thi-Arg) 5300 M^-1 s^-1
Also curated for: Mus musculus EC 3.4.24.18 meprin A (PMID 1883833).